ZNF768 (zinc finger protein 768)
Signalling relations curated in SPIKE. Organism: Homo sapiens.

Upstream: ATM regulates (effect not stated) ZNF768 by phosphorylation [Matsuoka 2007, PMID 17525332]